A drug

Properties
* Component: Rhubarb, Immature orange, Magnolia bark

Efficacy
* Laxative

Name of this drug: Shojokito
KEGG drug D09119

Classification
* Risk category of Japanese OTC drugs > Second-class OTC drugs > TCM formulas > Shojokito
* Traditional Chinese Medicine in Japan > Formulas > Purgative formulas > Purgative formulas

Cross-references
* PubChem: 96025799
